L-methionine biosynthesis via salvage pathway in Enterobacter sp. (strain 638)

Class: Amino-acid biosynthesis

Sub-pathway: S-methyl-5-thio-alpha-D-ribose 1-phosphate from S-methyl-5'-thioadenosine (hydrolase route)
Step 1 of 2: 5'-methylthioadenosine/S-adenosylhomocysteine nucleosidase, gene mtnN (Ent638_0699), UniProt A4W6Q6, EC 3.2.2.9
  S-adenosyl-L-homocysteine + H2O = S-(5-deoxy-D-ribos-5-yl)-L-homocysteine + adenine [RHEA:17805]
  S-methyl-5'-thioadenosine + H2O = 5-(methylsulfanyl)-D-ribose + adenine [RHEA:13617]
  5'-deoxyadenosine + H2O => 5-deoxy-D-ribose + adenine [RHEA:29859]
  Evidence for the pathway: by sequence model
Step 2 of 2: Methylthioribose kinase, gene mtnK (Ent638_1139), UniProt A4W7Z0, EC 2.7.1.100
  5-(methylsulfanyl)-D-ribose + ATP = 5-(methylsulfanyl)-alpha-D-ribose 1-phosphate + ADP + H(+) [RHEA:22312]
  Function: Catalyzes the phosphorylation of methylthioribose into methylthioribose-1-phosphate.
  Evidence for the pathway: by sequence model

Sub-pathway: L-methionine from S-methyl-5-thio-alpha-D-ribose 1-phosphate
Step 1 of 6: Methylthioribose-1-phosphate isomerase, gene mtnA (Ent638_1140), UniProt A4W7Z1, EC 5.3.1.23
  5-(methylsulfanyl)-alpha-D-ribose 1-phosphate = 5-(methylsulfanyl)-D-ribulose 1-phosphate [RHEA:19989]
  Evidence for the pathway: by sequence model
Step 2 of 6: Methylthioribulose-1-phosphate dehydratase, gene mtnB (Ent638_1143), UniProt A4W7Z4, EC 4.2.1.109
  5-(methylsulfanyl)-D-ribulose 1-phosphate = 5-methylsulfanyl-2,3-dioxopentyl phosphate + H2O [RHEA:15549]
  Cofactors: Zn(2+)
  Function: Catalyzes the dehydration of methylthioribulose-1-phosphate (MTRu-1-P) into 2,3-diketo-5-methylthiopentyl-1-phosphate (DK-MTP-1-P).
  Evidence for the pathway: by sequence model
Step 3 of 6: Enolase-phosphatase E1, gene mtnC (Ent638_1142), UniProt A4W7Z3, EC 3.1.3.77
  5-methylsulfanyl-2,3-dioxopentyl phosphate + H2O = 1,2-dihydroxy-5-(methylsulfanyl)pent-1-en-3-one + phosphate [RHEA:21700]
  Cofactors: Mg(2+)
  Evidence for the pathway: by sequence model
Step 4 of 6: Enolase-phosphatase E1, gene mtnC (Ent638_1142), UniProt A4W7Z3, EC 3.1.3.77
  5-methylsulfanyl-2,3-dioxopentyl phosphate + H2O = 1,2-dihydroxy-5-(methylsulfanyl)pent-1-en-3-one + phosphate [RHEA:21700]
  Cofactors: Mg(2+)
  Function: Bifunctional enzyme that catalyzes the enolization of 2,3-diketo-5-methylthiopentyl-1-phosphate (DK-MTP-1-P) into the intermediate 2-hydroxy-3-keto-5-methylthiopentenyl-1-phosphate (HK-MTPenyl-1-P), which is then dephosphorylated to form the acireductone 1,2-dihydroxy-3-keto-5-methylthiopentene (DHK-MTPene).
  Evidence for the pathway: by sequence model
Step 5 of 6: Acireductone dioxygenase, gene mtnD (Ent638_1141), UniProt A4W7Z2, EC 1.13.11.54, 1.13.11.53
  1,2-dihydroxy-5-(methylsulfanyl)pent-1-en-3-one + O2 = 3-(methylsulfanyl)propanoate + CO + formate + 2 H(+) [RHEA:14161]
  1,2-dihydroxy-5-(methylsulfanyl)pent-1-en-3-one + O2 = 4-methylsulfanyl-2-oxobutanoate + formate + 2 H(+) [RHEA:24504]
  Cofactors: Fe(2+), Ni(2+)
  Evidence for the pathway: by sequence model
